MNXR96893: Crmp hs transport

Reaction: Ceramide 1-phosphate(2-) (MNXM741447) [side 1] = Ceramide 1-phosphate(2-) (MNXM741447) [side 2]
Mass and charge balanced. Transport between compartments.

The same reaction in each source database:
- BiGG CRMPte_cho (Crmp hs transport): Ceramide 1-phosphate(2-) [extracellular] = Ceramide 1-phosphate(2-) [cytosol]
- BiGG EX_crmp_cho_e (Ceramide 1-phosphate exchange): Ceramide 1-phosphate(2-) [model boundary] = Ceramide 1-phosphate(2-) [extracellular]
